Pathway figure: Diagram of the neuronal network for audiogenic seizures (AGSz) with emergent properties (indicated by cylinders) in each requisite site at which systemically administered drugs that block these seizures may act at therapeutic doses
Paper: Targeting Neuronal Networks with Combined Drug and Stimulation Paradigms Guided by Neuroimaging to Treat Brain Disorders. Carl L. Faingold, et al. Neuroscientist. 2015 Oct;21(5):460-474. PMC6287502, F6

Caption: Diagram of the neuronal network for audiogenic seizures (AGSz) with emergent properties (indicated by cylinders) in each requisite site at which systemically administered drugs that block these seizures may act at therapeutic doses. The network is organized as a hierarchy beginning with the acoustic stimulus (1) input into the auditory pathway (2–4), including neurons in these nuclei (up to the level of the inferior colliculus, IC) (5), whichis the consensus seizure-initiating site. The IC projects to the brainstem locomotion network nuclei, including the deep layersof superior colliculus (DLSC) (6), projecting to the periaqueductal gray (PAG) (7) and substantia nigra reticulata (SNr) (8) and brainstem reticular formation (BRF) (9), which project to the spinal cord (10). The hierarchical activation of each requisite network nucleus produces the sequential behaviors of AGSz (wild running followed by tonic flexion and tonic extension) (11). (The critical structure that initiates each behavior is shown below the behavior.) Neurons in the BRF and SNr are the only regions that are active during the postictal behavioral depression that follows the tonic extension behavior. Therapeutic doses of several drugs with anticonvulsant properties act to inhibit neurons in the IC, including competitive (c-) NMDA antagonists, such as 2-amino-7-phosphonoheptanoate and GABA uptake inhibitor, tiagabine, as well as ethanol. Therapeutic doses of other drugs that are effectively anticonvulsant exert no effect on IC neurons, including an uncompetitive (uc-) NMDA antagonist (MK-801), gabapentin, lamotrigine, and phenytoin. Other effective anticonvulsant drugs act to reduce PAG neuronal firing such as gabapentin. Therapeutic doses of phenytoin selectively act to inhibit neurons in the BRFof the pons. The SNr is the target of MK-801, but the effect is to increase neuronal firing. The emergent property of each nucleus is seen as a confluence of influences onto the neurons in each nucleus, including neuroactive substances (red squares) released onto the neurons via synaptic transmission (ST) and from the blood vessels, cerebrospinal and extracellular fluids via volume transmission (VT), as shown in the expanded diagram of an emergent property on the left of the network. Systemically administered drugs reach each site via VT. Direct stimulation of any site within the network, either chemically or electrically, can affect seizure susceptibility and may modify the emergent properties in the affected site. (CN = cochlear nucleus; SOC = superior olivary complex, which are auditory structures important for input to the IC.) Brain regions in the auditory pathway rostral to the IC were not requisite to seizure induction, and in fact, no regions rostral to the level of the midbrain are requisite to these seizures. It should be noted that neurons in the lateral amygdala are affected by these seizures, but blockade of this region does not block seizures, rendering the amygdala as an ancillary site.
